Organism: Shigella flexneri serotype 5b (strain 8401)

Member: Bifunctional polymyxin resistance protein ArnA, gene arnA (SFV_2325), UniProt Q0T2M8, EC 2.1.2.13, 1.1.1.305
  UDP-alpha-D-glucuronate + NAD(+) = UDP-beta-L-threo-pentopyranos-4-ulose + CO2 + NADH [RHEA:24702]
  UDP-4-amino-4-deoxy-beta-L-arabinose + (6R)-10-formyltetrahydrofolate = UDP-4-deoxy-4-formamido-beta-L-arabinose + (6S)-5,6,7,8-tetrahydrofolate + H(+) [RHEA:24706]
  Evidence for the pathway: by sequence model
Member: UDP-4-amino-4-deoxy-L-arabinose--oxoglutarate aminotransferase, gene arnB (SFV_2323), UniProt Q0T2N0, EC 2.6.1.87
  UDP-4-amino-4-deoxy-beta-L-arabinose + 2-oxoglutarate = UDP-beta-L-threo-pentopyranos-4-ulose + L-glutamate [RHEA:24710]
  Cofactors: pyridoxal 5'-phosphate
  Function: Catalyzes the conversion of UDP-4-keto-arabinose (UDP-Ara4O) to UDP-4-amino-4-deoxy-L-arabinose (UDP-L-Ara4N). The modified arabinose is attached to lipid A and is required for resistance to polymyxin and cationic antimicrobial peptides.
  Evidence for the pathway: by sequence model
Member: Undecaprenyl-phosphate 4-deoxy-4-formamido-L-arabinose transferase, gene arnC (SFV_2324), UniProt Q0T2M9, EC 2.4.2.53
  UDP-4-deoxy-4-formamido-beta-L-arabinose + di-trans,octa-cis-undecaprenyl phosphate = 4-deoxy-4-formamido-alpha-L-arabinopyranosyl di-trans,octa-cis-undecaprenyl phosphate + UDP [RHEA:27722]
  Location: Cell inner membrane; Multi-pass membrane protein
  Function: Catalyzes the transfer of 4-deoxy-4-formamido-L-arabinose from UDP to undecaprenyl phosphate. The modified arabinose is attached to lipid A and is required for resistance to polymyxin and cationic antimicrobial peptides.
  Evidence for the pathway: by sequence model
Member: Probable 4-deoxy-4-formamido-L-arabinose-phosphoundecaprenol deformylase ArnD, gene arnD (SFV_2326), UniProt Q0T2M7, EC 3.5.1.n3
  4-deoxy-4-formamido-alpha-L-arabinopyranosyl di-trans,octa-cis-undecaprenyl phosphate + H2O = 4-amino-4-deoxy-alpha-L-arabinopyranosyl di-trans,octa-cis-undecaprenyl phosphate + formate [RHEA:27734]
  Evidence for the pathway: by sequence model
Member: Probable 4-amino-4-deoxy-L-arabinose-phosphoundecaprenol flippase subunit ArnE, gene arnE (SFV_2328), UniProt Q0T2M5
  Location: Cell inner membrane; Multi-pass membrane protein
  Function: Translocates 4-amino-4-deoxy-L-arabinose-phosphoundecaprenol (alpha-L-Ara4N-phosphoundecaprenol) from the cytoplasmic to the periplasmic side of the inner membrane.
  Evidence for the pathway: by sequence model
Member: Probable 4-amino-4-deoxy-L-arabinose-phosphoundecaprenol flippase subunit ArnF, gene arnF (SFV_2329), UniProt Q0T2M4
  Location: Cell inner membrane; Multi-pass membrane protein
  Function: Translocates 4-amino-4-deoxy-L-arabinose-phosphoundecaprenol (alpha-L-Ara4N-phosphoundecaprenol) from the cytoplasmic to the periplasmic side of the inner membrane.
  Evidence for the pathway: by sequence model
Member: 2-dehydro-3-deoxyphosphooctonate aldolase, gene kdsA (SFV_1229), UniProt Q0T5I0, EC 2.5.1.55
  D-arabinose 5-phosphate + phosphoenolpyruvate + H2O = 3-deoxy-alpha-D-manno-2-octulosonate-8-phosphate + phosphate [RHEA:14053]
  Location: Cytoplasm
  Evidence for the pathway: by sequence model
Member: 3-deoxy-manno-octulosonate cytidylyltransferase, gene kdsB (SFV_0919), UniProt Q0SWZ7, EC 2.7.7.38
  3-deoxy-alpha-D-manno-oct-2-ulosonate + CTP = CMP-3-deoxy-beta-D-manno-octulosonate + diphosphate [RHEA:23448]
  Location: Cytoplasm
  Evidence for the pathway: by sequence model

Pathway: lipopolysaccharide biosynthesis (bacterial outer membrane biogenesis) in Shigella flexneri serotype 5b (strain 8401).
